Thiele2013 - Epididymis glandular cells (BioModels MODEL1310110054)

Thiele2013 - Epididymis glandular cells

The model of epididymis glandular cells metabolism is derived from the community-driven global reconstruction of human metabolism (version 2.02, MODEL1109130000 ).

This model is described in the article:

Thiele I, et al .
Nature Biotechnology

Abstract:

Multiple models of human metabolism have been reconstructed, but each represents only a subset of our knowledge. Here we describe Recon 2, a community-driven, consensus 'metabolic reconstruction', which is the most comprehensive representation of human metabolism that is applicable to computational modeling. Compared with its predecessors, the reconstruction has improved topological and functional features, including ~2x more reactions and ~1.7x more unique metabolites. Using Recon 2 we predicted changes in metabolite biomarkers for 49 inborn errors of metabolism with 77% accuracy when compared to experimental data. Mapping metabolomic data and drug information onto Recon 2 demonstrates its potential for integrating and analyzing diverse data types. Using protein expression data, we automatically generated a compendium of 65 cell type-specific models, providing a basis for manual curation or investigation of cell-specific metabolic properties. Recon 2 will facilitate many future biomedical studies and is freely available at http://humanmetabolism.org/.

To the extent possible under law, all copyright and related or neighbouring rights to this encoded model have been dedicated to the public domain worldwide. Please refer to CC0 Public Domain Dedication for more information.
Publication: A community-driven global reconstruction of human metabolism. | Thiele I, Swainston N, Fleming RM, Hoppe A, Sahoo S, Aurich MK, Haraldsdottir H, Mo ML, Rolfsson O, Stobbe MD, Thorleifsson SG, Agren R, Bölling C, Bordel S, Chavali AK, Dobson P, Dunn WB, Endler L, Hala D, Hucka M, Hull D, Jameson D, Jamshidi N, Jonsson JJ, Juty N, Keating SM, Nookaew I, Le Novère N, Malys N, Mazein A, Papin JA, Price ND, Selkov E Sr, Sigurdsson MI, Simeonidis E, Sonnenschein N, Smallbone K, Sorokin A, van Beek JH, Weichart D, Goryanin I, Nielsen J, Westerhoff HV, Kell DB, Mendes P, Palsson BØ | Nature biotechnology , 5/ 2013 , Volume 31 , pages: 419-425 , PubMed ID: 23455439 | Center for Systems Biology, University of Iceland, Reykjavik, Iceland. [e-mail removed] | Multiple models of human metabolism have been reconstructed, but each represents only a subset of our knowledge. Here we describe Recon 2, a community-driven, consensus 'metabolic reconstruction', which is the most comprehensive representation of human metabolism that is applicable to computational modeling. Compared with its predecessors, the reconstruction has improved topological and functional features, including ∼2× more reactions and ∼1.7× more unique metabolites. Using Recon 2 we predicted changes in metabolite biomarkers for 49 inborn errors of metabolism with 77% accuracy when compared to experimental data. Mapping metabolomic data and drug information onto Recon 2 demonstrates its potential for integrating and analyzing diverse data types. Using protein expression data, we automatically generated a compendium of 65 cell type-specific models, providing a basis for manual curation or investigation of cell-specific metabolic properties. Recon 2 will facilitate many future biomedical studies and is freely available at http://humanmetabolism.org/.

Format: SBML (L2V4)

Annotations: isDerivedFrom; BioModels Database MODEL1109130000; is; BioModels Database MODEL1310110054; isDescribedBy; PubMed 23455439; isVersionOf; occursIn; Brenda Tissue Ontology epididymis; Taxonomy Homo sapiens